# DNA ligase IV-XRCC4-XLF complex

Organism: Homo sapiens

## Subunits
DNA ligase 4 (LIG4, UniProt P49917), EC 6.5.1.1. Efficiently joins single-strand breaks in a double-stranded polydeoxynucleotide in an ATP-dependent reaction. Involved in DNA non-homologous end joining (NHEJ) required for double-strand break repair and V(D)J recombination. The LIG4-XRCC4 complex is responsible for the NHEJ ligation step, and XRCC4 enhances the joining activity of LIG4. Binding of the LIG4-XRCC4 complex to DNA ends is dependent on the assembly of the DNA-dependent protein kinase complex DNA-PK to these DNA ends.
Non-homologous end-joining factor 1 (NHEJ1, UniProt Q9H9Q4). DNA repair protein involved in DNA nonhomologous end joining (NHEJ) required for double-strand break (DSB) repair and V(D)J recombination. May serve as a bridge between XRCC4 and the other NHEJ factors located at DNA ends, or may participate in reconfiguration of the end bound NHEJ factors to allow XRCC4 access to the DNA termini. It may act in concert with XRCC6/XRCC5 (Ku) to stimulate XRCC4-mediated joining of blunt ends and several types of mismatched ends that are noncomplementary or partially complementary.
DNA repair protein XRCC4 (XRCC4, UniProt Q13426). Involved in DNA non-homologous end joining (NHEJ) required for double-strand break repair and V(D)J recombination. Binds to DNA and to DNA ligase IV (LIG4). The LIG4-XRCC4 complex is responsible for the NHEJ ligation step, and XRCC4 enhances the joining activity of LIG4. Binding of the LIG4-XRCC4 complex to DNA ends is dependent on the assembly of the DNA-dependent protein kinase complex DNA-PK to these DNA ends.